Candidate Homo sapiens genes, from OCR of the figure and alias matching: GDF15, TWSG1, LIF, BMP6, HJV, TMPRSS6, STAT3

Caption: Shown in a schematized hepatocyte are several pathways leading to hepcidin expression. BMP6 stimulates hepcidin expression in a pathway dependent upon HJV, BMP receptors (BMPRs), and SMAD activation; Tmprss6 cleaves membrane-bound HJV, producing soluble HJV (sHJV). IL-6 stimulates hepcidin synthesis via STAT activation. For simplicity, not all factors involved with hepcidin expression are shown.
Paper: A tincture of hepcidin cures all: the potential for hepcidin therapeutics. Thomas B. Bartnikas, et al. J Clin Invest. 2010 Dec 1;120(12):4187-4190. PMC2993603, F1
Pathway figure: A tincture of hepcidin cures all: the potential for hepcidin therapeutics
